MetaCyc pathway class: CMP-legionaminate biosynthesis

ModelSEED biochemistry holds 12 reactions in this class.

Broader classes: CMP-sugar Biosynthesis; Sugar Nucleotide Biosynthesis; Sugar Biosynthesis; Carbohydrate Biosynthesis

Pathways whose reactions all fall in this class (2):
- CMP-legionaminate biosynthesis I (11 reactions)
- CMP-legionaminate biosynthesis II (3 reactions)